Relations of Homo sapiens FMO2 in HumanCyc, through Pathway Commons
The pairs below are inferred automatically from reactions and complexes. Any citations are for those, not for the pair itself.

FMO2 controls consumption of N,N-dimethylaniline.
FMO2 controls production of N,N-dimethylaniline N-oxide.